Central meta-cleavage pathway of aromatic compound degradation

A scenario is the conversion of a defined substrate into a defined product. Each reaction list is pooled over the scenarios named above it and their alternative paths, so a single conversion may use only some of its reactions.

Scenarios: Dihydroxycinnamate to Fumarate and Pyruvate; Dihydroxyphenylpropanoate to Fumarate and Pyruvate; Hydroxycinnamate to Dihydroxycinnamate; Hydroxyphenylpropanoate to Dihydroxyphenylpropanoate (2 paths)
  Pyruvate + Acetaldehyde <=> 4-Hydroxy-2-oxovalerate (EC 4.1.3.39)
  H2O + Oxopent-4-enoate <=> 4-Hydroxy-2-oxovalerate (EC 4.2.1.80)
  NADH + O2 + H+ + Melilotate => H2O + NAD + 2,3-Dihydroxyphenylpropanoate (EC 1.14.13.4)
  O2 + 2,3-Dihydroxyphenylpropanoate => H+ + 2-Hydroxy-6-oxonona-2,4-diene-1,9-dioate (EC 1.13.11.16)
  H2O + 2-Hydroxy-6-oxonona-2,4-diene-1,9-dioate => Succinate + H+ + Oxopent-4-enoate (EC 3.7.1.-, 3.7.1.14)
  NADH + O2 + H+ + Dihydro-3-coumaric acid => H2O + NAD + 2,3-Dihydroxyphenylpropanoate (EC 1.14.13.127)
  NADH + O2 + H+ + 3-Coumaric acid => H2O + NAD + 2,3-dihydroxicinnamic acid (EC 1.14.13.127)
  O2 + 2,3-dihydroxicinnamic acid => H+ + 2-Hydroxy-6-ketononatrienedioate (EC 1.13.11.16)
  H2O + 2-Hydroxy-6-ketononatrienedioate => H+ + Fumarate + Oxopent-4-enoate (EC 3.7.1.-, 3.7.1.14)